An enzyme

## Reaction
S-adenosyl-L-methionine + cobalt-precorrin-4 = S-adenosyl-L-homocysteine + cobalt-precorrin-5A

## Reactions in KEGG
Cobalt-precorrin 4 + S-Adenosyl-L-methionine <=> Cobalt-precorrin 5A + S-Adenosyl-L-homocysteine (R05810)

## Substrates
S-adenosyl-L-methionine; cobalt-precorrin-4

## Products
S-adenosyl-L-homocysteine; cobalt-precorrin-5A

## Pathways
Porphyrin metabolism (map00860)
Metabolic pathways (map01100)

The enzyme described above: cobalt-precorrin-4 methyltransferase
EC 2.1.1.271
Class: Transferases > Transferring one-carbon groups > Methyltransferases
Systematic name: S-adenosyl-L-methionine:cobalt-precorrin-4 C11-methyltransferase
Also called: CbiF; S-adenosyl-L-methionine:cobalt-precorrin-4 11-methyltransferase

## Comment
This enzyme, which participates in the anaerobic (early cobalt insertion) cobalamin biosynthesis pathway, catalyses the methylation of C-11 in cobalt-precorrin-4 to form cobalt-precorrin-5A. See EC 2.1.1.133, precorrin-4 C11-methyltransferase, for the equivalent enzyme that participates in the aerobic cobalamin biosynthesis pathway.

## Orthologs
precorrin-4/cobalt-precorrin-4 C11-methyltransferase (cobM, cbiF, K05936)

## History
EC 2.1.1.271 created 2013

## References
Raux E et al. Cobalamin (vitamin B12) biosynthesis--cloning, expression and crystallisation of  the Bacillus megaterium S-adenosyl-L-methionine-dependent cobalt-precorrin-4 transmethylase CbiF. Eur J Biochem 254:341-6 (1998) PMID:9660189
Schubert HL et al. The X-ray structure of a cobalamin biosynthetic enzyme, cobalt-precorrin-4 methyltransferase. Nat Struct Biol 5:585-92 (1998) PMID:9665173
Kajiwara Y et al. Genetically engineered synthesis and structural characterization of cobalt-precorrin 5A and -5B, two new intermediates on the anaerobic pathway to vitamin B12: definition of the roles of the CbiF and CbiG enzymes. J Am Chem Soc 128:9971-8 (2006) PMID:16866557
